FAAP24: pathway-derived functional interactions
Reactome functional interaction network. Organism: Homo sapiens.

- FAAP24 acts on [activation, same complex, shared input] FAAP100, FANCA, FANCB, FANCC, FANCE, FANCF, FANCG, FANCL, HES1, UBE2T.
- FAAP24 acts on [catalysis, same complex, shared input] RPS27A, UBA52, UBB, UBC.
- FAAP24 inhibits (-) and is acted on by [activation, inhibition] ILF3, PRKRA.
- FAAP24 is acted on by [activation, same complex, shared input] EIF2AK2.
- FAAP24 is functionally linked, without direction, to [catalysis, inhibition] USP1, WDR48.
- FAAP24 is functionally linked, without direction, to [same complex, shared input] ATR, ATRIP, BLM, CENPS, CENPX, DCLRE1A, EME1, ERCC1, ERCC4, FAAP20, FAN1, FANCD2, FANCI, FANCM, MUS81, POLN, RMI1, RPA1, RPA2, RPA3, SLX1A, SLX4, TOP3A.
- FAAP24 is functionally linked, without direction, to [same complex] HSPA1B, HSPA8.
- FAAP24 is functionally linked, without direction, to [same reaction] ADAR, DNAJC3, DUS2, NCK1, NPM1, SPHK1, STAT1, STAT3, TARBP2.